Organism: Aspergillus clavatus (strain ATCC 1007 / CBS 513.65 / DSM 816 / NCTC 3887 / NRRL 1 / QM 1276 / 107)

Member: Molybdopterin synthase catalytic subunit, gene cnxH, UniProt A1CJM9, EC 2.8.1.12
  2 [molybdopterin-synthase sulfur-carrier protein]-C-terminal-Gly-aminoethanethioate + cyclic pyranopterin phosphate + H2O = molybdopterin + 2 [molybdopterin-synthase sulfur-carrier protein]-C-terminal Gly-Gly + 2 H(+) [RHEA:26333]
  Location: Cytoplasm
  Function: Catalytic subunit of the molybdopterin synthase complex, a complex that catalyzes the conversion of precursor Z into molybdopterin. Acts by mediating the incorporation of 2 sulfur atoms from thiocarboxylated MOCS2A into precursor Z to generate a dithiolene group.
  Evidence for the pathway: by sequence model
Member: Molybdenum cofactor sulfurase, gene hxB, UniProt A1CHL0, EC 2.8.1.9
  Mo-molybdopterin + L-cysteine + AH2 = thio-Mo-molybdopterin + L-alanine + A + H2O [RHEA:42636]
  Cofactors: pyridoxal 5'-phosphate
  Function: Sulfurates the molybdenum cofactor. Sulfation of molybdenum is essential for xanthine dehydrogenase (XDH) and aldehyde oxidase (ADO) enzymes in which molybdenum cofactor is liganded by 1 oxygen and 1 sulfur atom in active form.
  Evidence for the pathway: by similarity
Member: Adenylyltransferase and sulfurtransferase uba4, gene uba4, UniProt A1CAZ7, EC 2.7.7.80, 2.8.1.11
  [molybdopterin-synthase sulfur-carrier protein]-C-terminal Gly-Gly + ATP + H(+) = [molybdopterin-synthase sulfur-carrier protein]-C-terminal Gly-Gly-AMP + diphosphate [RHEA:43616]
  [molybdopterin-synthase sulfur-carrier protein]-C-terminal Gly-Gly-AMP + S-sulfanyl-L-cysteinyl-[cysteine desulfurase] + AH2 = [molybdopterin-synthase sulfur-carrier protein]-C-terminal-Gly-aminoethanethioate + L-cysteinyl-[cysteine desulfurase] + A + AMP + 2 H(+) [RHEA:48612]
  Cofactors: Zn(2+)
  Location: Cytoplasm, cytosol
  Function: Plays a central role in 2-thiolation of mcm(5)S(2)U at tRNA wobble positions of cytosolic tRNA(Lys), tRNA(Glu) and tRNA(Gln). Also essential during biosynthesis of the molybdenum cofactor. Acts by mediating the C-terminal thiocarboxylation of sulfur carriers urm1 and mocs2a. Its N-terminus first activates urm1 and mocs2a as acyl-adenylates (-COAMP), then the persulfide sulfur on the catalytic cysteine is transferred to urm1 and mocs2a to form thiocarboxylation (-COSH) of their C-terminus. The reaction probably involves hydrogen sulfide that is generated from the persulfide intermediate and that acts as a nucleophile towards urm1 and mocs2a. Subsequently, a transient disulfide bond is formed. Does not use thiosulfate as sulfur donor; nfs1 probably acting as a sulfur donor for thiocarboxylation reactions (By similarity).
  Evidence for the pathway: by sequence model

Pathway: molybdopterin biosynthesis (cofactor biosynthesis) in Aspergillus clavatus (strain ATCC 1007 / CBS 513.65 / DSM 816 / NCTC 3887 / NRRL 1 / QM 1276 / 107).
